# 4,5-Chrysenedicarboxylate
KEGG compound C18277

Properties:
  Formula: C20H12O4
  Exact mass: 316.0736
  Mol weight: 316.31

Reactions:
  4,5-Dihydroxybenzo[a]pyrene + Oxygen <=> 4,5-Chrysenedicarboxylate (R09206, EC 1.13.11.-)
  4,5-Chrysenedicarboxylate <=> 4-Chrysenecarboxylate + CO2 (R09207, EC 4.1.1.-)
  4,5-Chrysenedicarboxylate <=> 5-Chrysenecarboxylate + CO2 (R09208, EC 4.1.1.-)

Pathways:
  Polycyclic aromatic hydrocarbon degradation (map00624)
  Microbial metabolism in diverse environments (map01120)

Cross-references:
  PubChem: 103061459
